HBS1-like protein (gene HBS1L, UniProt Q9Y450, HMDBP08446, locus 6q23.3); also called ERFS

Organism: Homo sapiens
EC: 3.6.5.-
Location: Cytoplasmic
General function: Involved in GTPase activity
Domains: GTP_EFTU (PF00009), GTP_EFTU_D2 (PF03144), GTP_EFTU_D3 (PF03143), DUF1916 (PF08938)

Associated metabolites
Guanosine triphosphate

Gene Ontology
Function: nucleotide binding; gtpase activity; gtp binding; guanyl ribonucleotide binding; guanyl nucleotide binding; nucleoside-triphosphatase activity; purine nucleotide binding; pyrophosphatase activity; hydrolase activity, acting on acid anhydrides, in phosphorus-containing anhydrides; hydrolase activity, acting on acid anhydrides; hydrolase activity; catalytic activity; binding

References
PMID 14574404, PMID 15489334, PMID 19690332, PMID 10470851, PMID 9872408